Caption: Gibbs energy diagram at 298.15 K for the O—O bond formation throughout pathway 4 D
Paper: Electrochemical Water Oxidation Mechanisms Involving Macrocyclic Copper(II) Complexes: Ligand Ring Size Effects on Catalytic Cycles. João Pedro C. S. Neves, et al. Chemphyschem. 2025 Dec 10;27(4). PMC12931582, F4
Pathway figure: Gibbs energy diagram at 298
